STUB1 (STIP1 homology and U-box containing protein 1)
Drosophila melanogaster, UbiBrowser, known E3 ligase substrates

E3 family: UBOX

Substrates (1):
- InR (Insulin-like receptor): The Ubiquitin Ligase CHIP Integrates Proteostasis and Aging by Regulation of Insulin Receptor Turnover.; PMID 28431247
